4-Amino-2-nitrotoluene + 3 NADH + 3 H+ <=> 2,4-Diaminotoluene + 3 NAD+ + 2 H2O
KEGG reaction R09235

Equation
4-Amino-2-nitrotoluene + 3 NADH + 3 H+ <=> 2,4-Diaminotoluene + 3 NAD+ + 2 H2O

Compounds
- H2O (C00001, H2O)
- NAD+ (C00003, C21H28N7O14P2)
- NADH (C00004, C21H29N7O14P2)
- H+ (C00080, H)
- 2,4-Diaminotoluene (C14401, C7H10N2)
- 4-Amino-2-nitrotoluene (C18320, C7H8N2O2)

Substrate-product pairs
- NAD+ / NADH (RC00001)
- 2,4-Diaminotoluene / 4-Amino-2-nitrotoluene (RC01333)

Pathways
- Nitrotoluene degradation (map00633)
- Microbial metabolism in diverse environments (map01120)

Enzymes
- (EC 1.7.1.-)

Comment
- NADH nitroreductase
